De novo biosynthesis of myricetin, kaempferol and quercetin in Streptomyces albus and Streptomyces coelicolor
De novo biosynthesis of myricetin, kaempferol and quercetin in Streptomyces albus and Streptomyces coelicolor. Laura Marín, et al. PLoS One. 2018;13(11):e0207278. PMC6237366, F1

Enzyme abbreviations: TAL, Tyrosine ammonia-lyase; 4CL, 4-coumaroyl CoA ligase; CHS, chalcone synthase; CHI, chalcone isomerase; N3DOX, naringenin 3-dioxygenase; FLS1, flavonol synthase 1; F3’H, flavonoid 3’-hydroxylase; F3’5’H, flavonoid 3’,5’-hydroxylase.

Automatic matches of the figure's words to Homo sapiens gene names (unchecked): POR, LYST
